One subsystem of OptFlux repository model iFap484, a genome-scale metabolic model of Faecalibacterium prausnitzii: 1 reaction.

Boundary reactions, boundary, both ways: Cadmium_Cd.

Subsystem: Cadmium/Exchange